IL5 (interleukin 5 (colony-stimulating factor, eosinophil))
Signalling relations curated in SPIKE. Organism: Homo sapiens.

- Upstream: AP-1_I activates (+) IL5 by transcription regulation. T cells [Schafer 2003, PMID 12649301]
- Interacts with: IL5 [PMID 2506168]; IL5 [PMID 2506168]; IL5RA [PMID 1732409]